Caption: A, Transcription initiation pathway. Core RNA polymerase (RNAP; gray oval, with active site depicted as a circle) binds to a promoter specificity σ initiation factor (1 of many) that directs the resulting holo RNAP to a subset of promoters. In Escherichia coli, the primary σ70 factor consists of separate domains (numbered 1– 4); domains 2 and 4 recognize the −10 and −35 elements of “housekeeping” promoters to form a closed promoter complex, RPc, in which the double-stranded DNA is loosely bound on the surface of RNAP. In RPI1, the first intermediate along the pathway, DNA strand separation initiates around the −11 position (relative to the transcription start site). Melting propagates toward the active site (as shown in RPI2, but additional complexes also may exist). In the final, transcription-competent open promoter complex (RPo; boxed), the transcription bubble encompasses the +1 position. B, Order-of-addition experiments. Fidaxomicin (FDX; at 50 µM) was added to the in vitro transcription reaction with the E. coli RNAP at different points. The fraction of synthesized RNA was measured (as percentage of transcription in the absence of the antibiotic). Inhibition of the reaction was observed when FDX was added before steps 1 and 2, but not 3 or 4, after formation of the RPo. Abbreviations: [α32P]GTP, α-radiolabeled GTP; ApU, Adenylyl (3′-5′) uridine; ApUpC32pG, tetranucleotide reaction product; CTP, cytidine triphosphate; FDX, fidaxomicin; GTP, guanidine triphosphate; RPo★, open complex stabilized by the addition of a dinucleotide primer ApU.
Paper: Fidaxomicin Is an Inhibitor of the Initiation of Bacterial RNA Synthesis. Irina Artsimovitch, et al. Clin Infect Dis. 2012 Aug 1;55(Suppl 2):S127-S131. PMC3388026, F1
Pathway figure: A, Transcription initiation pathway
